iIS312: *Steroid Biosynthesis
Organism: Trypanosoma cruzi Dm28c
8 reactions and 8 genes.

1. C-14 sterol reductase
   4 4 dimethylcholesta 8 14 24 trienol + H+ + NADPH -> 4 4 dimethylzymosterol + NADP+  (endoplasmic reticulum)
   Genes: TCDM_06655

2. C s24 sterol reductase  endoplamic reticular, EC 1.3.1.71
   Ergosta 5 7 22 24 28 tetraen 3beta ol + H+ + NADPH -> Ergosterol + NADP+  (endoplasmic reticulum)
   Genes: TCDM_04950

3. Hydroxymethylglutaryl CoA reductase (ir), EC 1.1.1.34
   2 H+ + Hydroxymethylglutaryl CoA + 2 NADPH -> CoA + R Mevalonate C6H11O4 + 2 NADP+  (peroxisome/glyoxysome)
   Genes: TCDM_02105

4. Mevalonate kinase (atp), EC 2.7.1.36
   ATP C10H12N5O13P3 + R Mevalonate C6H11O4 -> R 5 Phosphomevalonate + ADP C10H12N5O10P2 + H+  (peroxisome/glyoxysome)
   Genes: TCDM_05528

5. Phosphomevalonate kinase, EC 2.7.4.2
   R 5 Phosphomevalonate + ATP C10H12N5O13P3 -> R 5 Diphosphomevalonate + ADP C10H12N5O10P2  (peroxisome/glyoxysome)
   Genes: TCDM_03152

6. Diphosphomevalonate decarboxylase, EC 4.1.1.33
   R 5 Diphosphomevalonate + ATP C10H12N5O13P3 -> ADP C10H12N5O10P2 + CO2 + Isopentenyl diphosphate + Phosphate  (peroxisome/glyoxysome)
   Genes: TCDM_09463

7. Isopentenyl-diphosphate D-isomerase, EC 5.3.3.2
   Isopentenyl diphosphate <-> Dimethylallyl diphosphate  (peroxisome/glyoxysome)
   Genes: TCDM_01649

8. Lanosterol synthase, EC 5.4.99.7
   S Squalene 2 3 epoxide -> Lanosterol  (endoplasmic reticulum)
   Genes: TCDM_01843